Compound: Prostaglandin H2
KEGG compound C00427
Also called: (5Z,13E)-(15S)-9alpha,11alpha-Epidioxy-15-hydroxyprosta-5,13-dienoate; (5Z,13E,15S)-9alpha,11alpha-Epidioxy-15-hydroxyprosta-5,13-dienoate; PGH2; (5Z,9alpha,11alpha,13E,15S)-9,11-Epidioxy-15-hydroxy-prosta-5,13-dienoate

[Properties]
* Formula: C20H32O5
* Exact mass: 352.2250
* Mol weight: 352.46

[Reactions]
* Prostaglandin H2 + Acceptor + H2O <=> Prostaglandin G2 + Reduced acceptor (R00073, EC 1.14.99.1)
* Arachidonate + Reduced acceptor + 2 Oxygen <=> Prostaglandin H2 + Acceptor + H2O (R01599, EC 1.14.99.1)
* Prostaglandin H2 + NADPH + H+ <=> Prostaglandin F2alpha + NADP+ (R02264, EC 1.1.1.-)
* Prostaglandin H2 <=> Prostaglandin E2 (R02265, EC 5.3.99.3)
* Prostaglandin H2 <=> Prostaglandin D2 (R02266, EC 5.3.99.2)
* Prostaglandin H2 <=> Prostaglandin I2 (R02267, EC 5.3.99.4)
* Prostaglandin H2 <=> Thromboxane A2 (R02268, EC 5.3.99.5)
* Thioredoxin + Prostaglandin H2 <=> Thioredoxin disulfide + Prostaglandin F2alpha (R09506, EC 1.11.1.20)

[Pathways]
* Arachidonic acid metabolism (map00590)
* Metabolic pathways (map01100)
* Platelet activation (map04611)
* Retrograde endocannabinoid signaling (map04723)
* Serotonergic synapse (map04726)
* Oxytocin signaling pathway (map04921)
* Eicosanoids (map07034)
* Prostaglandins (map07035)

[Classification]
* Compounds with biological roles > Lipids > Eicosanoids > Prostaglandins
* Lipids > FA  Fatty acyls > FA03 Eicosanoids > FA0301 Prostaglandins

[Cross-references]
* CAS: 42935-17-1
* PubChem: 3717
* ChEBI: 15554
* LIPIDMAPS: LMFA03010010
* J-GLOBAL: J16.429A
